DINNENY_COR-RADIAL_FE-DEPRIVATION_DN
Arabidopsis thaliana, PlantGSEA

Significant down-regulation in  COR of radial  in response to iron-deprivation (Table S2 PubmedID:18436742)

Little is known about the way developmental cues affect how cells interpret their environment. We characterized the transcriptional response to high salinity of different cell layers and developmental stages of the Arabidopsis root and found that transcriptional responses are highly constrained by developmental parameters. These transcriptional changes lead to the differential regulation of specific biological functions in subsets of cell layers, several of which correspond to observable physiological changes. We showed that known stress pathways primarily control semiubiquitous responses and used mutants that disrupt epidermal patterning to reveal cell-layer¨Cspecific and inter¨Ccell-layer effects. By performing a similar analysis using iron deprivation, we identified common cell-type¨Cspecific stress responses and revealed the crucial role the environment plays in defining the transcriptional outcome of cell-fate decisions

Authors: Liming Lai and Xijin Ge
Collection: Literature

Genes (195):
AT1G12845, ASG1, APR1, FRUCT5, AAPT1, AT2G46930, AT3G56200, AGP26, ERS1, AT2G44120, TMN6, ARL, AT5G49100, JAZ10, AT3G05150, AT3G05220, ACLB-1, DPE2, AT1G32190, MLO11, HL, PDLP2, AT3G06450, EXPA11, AT1G70280,
AT5G64120, OPR3, AT5G11420, AT5G05890, GH3.3, HB2, AAC2, GLB1, AT4G01410, AT3G19970, AT2G36670, AT4G10790, AT5G08500, UK/UPRT1, TMN1, AT4G33920, AT1G09390, NAT12, MSS1, SNF4, AT3G13560, CYP94B1, J11, AT5G08580, AT1G55360,
BGAL3, ATRER1C1, ATCES1, AKR4C8, OCT4, CPK1, TRFL9, ZIFL1, BIO2, AT1G09750, AT5G12010, AT5G24620, NIA2, NAC6, AT2G26190, KCO6, AT1G68650, ATP-PRT1, NSF, EXPA1, AT4G39840, AT1G12500, AT5G16010, UGT75B1, PP2-A11,
AT3G17120, AT1G51570, AT4G27720, ATS3, AT5G48110, AT5G54170, SNRK2.5, AT2G34020, ABCF1, MLP328, AT2G30600, AT5G19070, FIM1, JAZ3, AT2G33170, AT3G14200, WRKY75, NPH3, AT2G46420, AT4G08170, AT5G65380, ERD3, AT4G28100, ARA12, AT5G55180,
AT3G49310, MSL9, AT1G69050, AT1G78560, AT4G36010, ATB BETA, AT5G62570, AT5G17010, AT3G61820, AT1G79160, UGT74E2, LYK3, NIT4, VHA-A1, AT2G38240, AT2G48020, AT5G18400, GSTU4, AT3G20260, AT1G77610, RAD23D, CYP94B3, SRO5, AIB, FAB1,
sks3, AT5G11650, AT1G05070, FHL, CBL, MAPKKK17, AT1G19430, AT5G66310, AT5G05900, EBP, BTI3, AT1G23850, SIP2, HSP70, AT1G76470, AT3G55720, TMT1, AT5G18470, GSTU2, GH9C2, CYCD3;3, UMAMIT34, MIPS1, FIB4, AT3G13310,
AT4G16710, AT4G27654, AT3G21670, SHV3, AT1G61890, AT2G40280, ACC1, AT3G15350, BSK3, AT1G14710, Rap2.6L, BG_PPAP, AT3G11210, KEA6, PG2, AT3G15480, AT1G66760, HSP90.1, IQD30, AT1G21070, AOC4, NAC3, WRKY18, Fes1A, GSTU6,
ADC2, RABA4a, AT1G07590, HGL1, 4CL3, APR3, AT1G27100, CYP705A20, CIP1, AZI1, AT5G62210, RAP2.6, AT5G60980, AT5G53090, A/N-InvB, ACR4, AXL, TT7, ACD1, AT4G16260
